Organism: Leuconostoc mesenteroides subsp. mesenteroides ATCC 8293
Source: RegPrecise 3
Regulator type: RNA regulatory element
Size: 2 genes in 1 operons
Method: comparative genomics reconstruction; positions are relative to the first gene's start codon

Regulated operons:
Operon pheS-pheT
  Element: AGCATACGATGAATG... at -265 (score 105.8)
  pheS (LEUM_0447): Phenylalanyl-tRNA synthetase alpha chain (EC 6.1.1.20)
  pheT (LEUM_0448): Phenylalanyl-tRNA synthetase beta chain (EC 6.1.1.20)

Regulon: T-box(Phe) regulon
Biological process: Amino acid metabolism
Effector: Phe-tRNA
Regulator family: RF00230
Regulog: T-box(Phe) - Lactobacillaceae
